Pathway: heme A biosynthesis
Organism: Rhodopseudomonas palustris (strain TIE-1)

Class: Porphyrin-containing compound metabolism

Sub-pathway: heme A from heme O
Step 1 of 1: Heme A synthase, gene ctaA (Rpal_3097), UniProt B3QKF4, EC 1.17.99.9
  Fe(II)-heme o + 2 A + H2O => Fe(II)-heme a + 2 AH2 [RHEA:63388]
  Cofactors: heme b
  Location: Cell membrane; Multi-pass membrane protein
  Evidence for the pathway: by sequence model
